MNXR185211: reaction in the MetaNetX namespace

Reaction: diphosphate (MNXM11) + AMP (MNXM728294) + Charged-MET-tRNAs (MNXM731228) = ATP (MNXM3) + L-methionine (MNXM738804) + a tRNAAla (MNXM89576)
Not balanced or not checked.
Compounds:
- diphosphate (MNXM11; chebi:33019), HO7P2, charge -3, SMILES [H]OP(=O)([O-])OP(=O)([O-])[O-]
- AMP (MNXM728294; chebi:456215), C10H12N5O7P, charge -2, SMILES NC1=NC=NC2=C1N=CN2[C@@H]1O[C@H](COP(=O)([O-])[O-])[C@@H](O)[C@H]1O
- Charged-MET-tRNAs (MNXM731228; seedM:cpd26700), C33H44N12O22P3S*, charge -2, SMILES [*]OP(=O)([O-])OC[C@H]1O[C@@H](N2C=CC(N)=NC2=O)[C@H](O)[C@@H]1OP(=O)([O-])OC[C@H]1O[C@@H](N2C=CC(N)=NC2=O)[C@H](O)[C@@H]1OP(=O)([O-])OC[C@H]1O[C@@H](N2C=NC3=C(N)N=CN=C32)[C@H](OC(=O)[C@@H]([NH3+])CCSC)[C@@H]1O
- ATP (MNXM3; chebi:30616), C10H12N5O13P3, charge -4, SMILES NC1=NC=NC2=C1N=CN2[C@@H]1O[C@H](COP(=O)([O-])OP(=O)([O-])OP(=O)([O-])[O-])[C@@H](O)[C@H]1O
- L-methionine (MNXM738804; chebi:57844), C5H11NO2S, charge 0, SMILES CSCC[C@H]([NH3+])C(=O)[O-]
- a tRNAAla (MNXM89576; metacycM:ALA-tRNAs), C28H34N11O21P3*, charge -3, SMILES [*]OP(=O)([O-])OC[C@H]1O[C@@H](N2C=CC(N)=NC2=O)[C@H](O)[C@@H]1OP(=O)([O-])OC[C@H]1O[C@@H](N2C=CC(N)=NC2=O)[C@H](O)[C@@H]1OP(=O)([O-])OC[C@H]1O[C@@H](N2C=NC3=C(N)N=CN=C32)[C@H](O)[C@@H]1O

The same reaction in each source database:
- ModelSEED rxn43522: ATP + L-Methionine + ALA-tRNAs = PPi + AMP + H+ + Charged-MET-tRNAs
